lead acetate (part 1 of 6)
Mus musculus, Comparative Toxicogenomics Database, MeSH C008261

Lead acetate results in increased expression of mRNA:
- Adamtsl1, Adcy8, Amy2a5, Apaf1, Arhgap24, Arl8b, Aurka, Bcl10, Bdh2, Bpifb3, Btbd9, Btla, C4bp, C86400, Calu, Ca11, Ccl1, Ccl12, Ccr4, Cd209f, Cd247, Cd27, Cebpa, Cel, Cela3b, Cend1, Cfp, Ciapin1, Clec4n, Col19a1, Cpa1, Cpa2, Cpb1, Ctrc, Ctrl, Cuzd1, Cyp2c37, Cyp3a44, Dcstamp, Denr, Disp3, Dleu7, Dmbt1, Dock1, Eif2ak2, Eif4g2, Entpd8, Ephb1, Etfb, Fa2h, Fan1, Fbn1, Fbxo32, Foxp3, Frem2, Fth1, Gab2, Gbp8, Glul, Gpat4, Greb1, H2-DMb1, H2-K1, Hdac7, Hdac9, Hdhd2, Heph, Hotair, Htr5a, Ido1, Iigp1, Il1rl2, Il20, Il21, Il31, Il4, Il5, Il7, Il7r, Inhba, Ins1, Irf2bp2, Kalrn, Kat6a, Kirrel3, Ky, Lat2, Lcp1, Lrp4, Ly96, Map6d1, Med13l, Mid1, Mios, Mitf, Mmp25, Mmp9, Mogat2, Ncstn, Ndrg1, Neurl4, Nfasc, Nmbr, Nod2, Notch2, Olfml3, Or1e1f, Or4c102, Or4c118, Or4c120, Or4d10b, Or51a42, Or52e7, Or55b4, Or8j3, Osm, Peli2, Pkd1l3, Pla2g1b, Plce1, Plpp3, Pmm2, Pnlip, Pou4f2, Prkch, Prkdc, Procr, Prss2, Prss3, Try4, Rag2, Ralgapa1, Rbm24, Rnase1, Rnf138, Runx1, S100a10, Sbno2, Sdccag8, Selp, Serpinb3b, Slc17a3, Slc39a5, Sp110, Sp2, Spaca3, Spag17, Spg21, Spink2, St6galnac1, Strip2 (PMID 20542052)
- Sycn, Tbrg1, Tff2, Tjp3, Tlr8, Tlr9, Tlx1, Tmem204, Tnfsf10, Tnfsf13b, Traf2, Trim42, Trim59, Try5, Tsr2, Ttc8, Ube3d, Unc93b1, Usp40, Usp42, Vmn1r80, Vps33a, Wdr35, Wfdc18, Wwp1, Zbtb32, Zfand6, Zfp36 (PMID 20542052)
- Abhd15, Acvrl1, Adtrp, Akap7, Akt2, Apoc2, Art3, Asb6, Asb9, Atf7, Atp6v1b1, Aurkc, B4galnt2, Bcl2, Btbd1, C2, C78859, C80719, Casp1, Ccl28, Ccr2, Ccr8, Cd300c2, Cdh17, Cdon, Ceacam1, Ceacam11, Chek1, Cldn23, Coprs, Cpa5, Cpb2, Crb3, Cryab, Cryba1, Csnk2a2, Ctrb1, Ctsq, Cyp2d12, D11Ertd326e, Ddx3y, Defa-rs2, Defb6, Dhx58, Dlx2, Dppa2, Ears2, Elf2, Eras, Esrp2, Etf1, Fabp9, Fgf21, Fndc3a, Foxd4, Galr2, Gbp6, Gdf2, Gdf5, Ggct, Gja8, Gjc2, Glrp1, Gzmd, H2-Aa, Hbb-b1, Hepacam2, Hey2, Hmmr, Hmx1, Igf2bp3, Igk-V1, Il4ra, Inhbe, Itgb1, Itgb3bp, Itgb5, Itih4, Kap, Kcnip2, Kif11, Kif23, Kif5a, Klrb1f, Lama1, Lama2, Lama5, Lce1b, Lcn5, Ldlrad4, Lrriq4, Mastl, Mbd3l2, Mepe, Miox, Mmp19, Mocos, Mrpl11, Mrpl3, Muc5ac, Myoz1, Naaa, Naip5, Narf, Nat1, Nfia, Nos2, Notch4, Nt5c1b, Onecut1, Oog1, Otc, Otud5, P2ry1, Pax6, Pbld1, Pcdh7, Pcdhb14, Pdgfc, Pfn3, Pnmt, Pole, Ppara, Ppp1cb, Prkca, Prol1, Prrg2, Psma8, Psmd4, Ptbp3, Ptgfr, Rax, Reg2, Rfx1, Rhox9, Ropn1l, Saa1, Sall4, Scgb2b27, Shroom3, Sidt1, Slco1a1, Snd1, Spdl1, Sprr1b, Spz1, Steap4, Stom, Syn3, Sytl3 (PMID 22609695)
- T, Tal2, Tas2r119, Tcf7l1, Tcstv6a, Telo2, Thbs1, Timd2, Tk1, Tmprss4, Tnk1, Trex2, Trp63, Tsc1, Txndc8, Uevld, Vmn1r43, Xpa, Zc3h3, Zfp352, Zfp771, Zic4 (PMID 22609695)
- Acot7, Adipor2, Adra2b, Ahnak, Aif1, Alcam, Aldh7a1, Apoe, Ar, Arglu1, Asah1, Atf6, Atp9b, Bcl2l11, Bmp2, C79242, Cd68, Cdc45, Cdca8, Cdkal1, Cds2, Chid1, Cndp2, Colgalt1, Cpne1, Csf2ra, Ctr9, Ctsa, Ctsh, Ctso, Cx3cr1, Cyb5b, Dapk1, Dctn3, Dcxr, Ddit4, Dedd2, Diaph2, Dnajb1, Dnpep, Dok3, Dusp1, Dusp23, Ear3, Eno3, Entpd5, Ern1, Fbxo33, Fcer2a, Fry, Gcnt3, Gimap7, Glod4, Gna13, Gnb4, Gpr155, Gprasp1, Grk3, Grn, Gstt2, H3f3b, Hbb-bh1, Hilpda, Hnrnpa2b1, Hnrnph2, Hopx, Hsf1, Hspd1, Ifitm6, Iigp1b, Il10ra, Il18rap, Itgax, Itih5, Itpr1, Kctd1, Larp1b, Lbp, Lck, Ldlrad3, Lipa, Lman2l, Lpl, Ly6g6c, Malat1, Map4k4, Marchf7, Mast2, Mfsd11, Miga2, Mlec, Mllt3, Mpeg1, Mrpl19, Mtfr1l, Mtx1, Naa20, Naga, Ncf1, Ndufc1, Nelfa, Nfya, Nif3l1, Npepl1, Nsun3, Nuak2, Osmr, Otub1, P2ry6, Pex6, Pld4, Plin2, Pold1, Pop5, Ppcdc, Prelp, Prickle3, Prkar1a, Prpsap2, Psmc6, Psme2, Ptprcap, Pxylp1, Rapgefl1, Rbm3, Rbm4, Rcvrn, Rdh9, Rhebl1, Rit1, Rnase4, Rpp30, Rpp40, Rps10, Rtl6, S1pr1, Scarb1, Schip1, Sec14l5, Sfpq, Siae, Slc12a2, Slc25a28, Snx4, Sowahc, Tcrb-J, Tespa1, Thbd, Tmed4, Tmem176a (PMID 21829687)
- Tmsb10, Tmtc4, Tnfrsf1b, Trat1, Treml4, Trib2, Trpc1, Tsc22d1, Tspan13, Tubb6, Ubfd1, Usf2, Zcchc2, Zfp263, Zfp36l2, Zfp426, Zfp507, Zfp59 (PMID 21829687)
- Aldh1l2, Ankrd33b, Asns, Atp12a, Atp6v1b2, Atp6v1h, Bcat1, Blvrb, Cebpb, Cryzl1, D16Ertd472e, Ddit3, Gch1, Gclm, Ghitm, Glipr2, Grb10, Gss, Gys1, Hgsnat, Hmox1, Il1rn, Klf6, Kras, Lonrf3, Nars1, Nqo1, Nupr1, Pck2, Phf10, Ptgs2, Ptpn14, Riok3, Rnf115, Sema3e, Shmt2, Slc1a4, Slc30a1, Slc3a2, Slc7a1, Slc7a11, Srxn1, Stc2, Stk10, Tgoln1, Trib3, Trim35, Ubap1, Vldlr, Noazfp, Zfp655 (PMID 25270620)
- Mir1247, Mir1306, Mir149, Mir194-2, Mir1b, Mir202, Mir3065, Mir30c-1, Mir330, Mir338, Mir339, Mir382, Mir466h, Mir466i, Mir467c, Mir467d, Mir485, Mir543, Mir574, Mir664, Mir674, Mir704, Mir883b, Tcf7l2 (PMID 36183778)
- Adra1d, Aloxe3, Cbx7, Ccdc18, Chdh, Crhr2, Ctsz, Ddx23, Dgcr6, Eif4e3, H2-Q4, Htra4, Kif13b, Myog, Nlrp5, Pcdhb2, Rps19, Sntb2, Sntg2, Tinagl1, Trpc6, Uba7, Xaf1 (PMID 22613225)
- Creb5, Elavl4, Grik1, Grik2, Grin2a, Grin2b, Grin2c, Grin2d, Grin3a, Grin3b, Grm4, Grm6, Grm8, Htt, Nes, Neurog1, Ntf5, Rel, Rela, Reln, Slc17a7, Syn1, Vamp1 (PMID 24260418)
- Cat, Cd36, Cyp2a5, Fasn, Gpx1, Gsr, Scd1, Slc30a5, Slc30a6, Slc31a1, Slc40a1 (PMID 30623991)
- Ccl5, Ccs, Ehd2, Ercc2, Gstp1, Ift172, Prnp, Sod3, Sqstm1 (PMID 29746905)
- Gfap, Il6, Map4k5, Mapk11, Mapk6, Mapkapk2, Mink1, Tgfb1 (PMID 21322097)
- Cyp17a1, Cyp2b9, Cyp4a14, Igfbp1, Mt1, Mt2, Mutyh (PMID 21335049)
- Nanog, Pou5f1, Sox2, Zfp42 (PMID 31715224)
- Acan, Col2a1, Sox9 (PMID 17805416)
- App, Bace1, Sp1 (PMID 23867794)
- Cdk5, Mapt (PMID 24954411)
- Cxcl10, Lcn2 (PMID 36539177)
- Ddah1, Sod1 (PMID 20680508)
- Slc11a2, Spp1 (PMID 30312686)
- Abcc1 (PMID 24598511)
- Dao (PMID 25242007)
- Dusp10 (PMID 33932463)
- Mir34c (PMID 27293183)
- Rbfox3 (PMID 25496477)
- Rest (PMID 29505838)
- Slc16a3 (PMID 30615929)

Lead acetate results in decreased expression of mRNA:
- Acat1, Acat2, Ankrd24, Arfgap2, Arfgef2, Arhgap17, Arl1, Arrdc4, B3gat2, Birc3, Bri3, Btbd7, Calr, Cblb, Cbx1, Ccdc117, Ccl2, Cd27, Cd99, Cebpa, Cept1, Chd3, Cmc1, Cnnm3, Cog8, Crnkl1, Cryl1, Cttn, Cyp27a1, Cyp2b10, Cyp4f16, Dapl1, Dbf4, Ddx39b, Dlg5, Dmrt2, Dnajc21, Dusp16, Eif1ax, Eif4a1, Emg1, Fbxl6, Fcgr4, Fcgrt, Fos, Galns, Gata2, Gdap2, Glt28d2, H2-Oa, Hecw1, Hexb, Hfe, Hif3a, Hprt1, Hspa8, Hyou1, Icam1, Il12a, Inpp1, Irag2, Irf4, Irs2, Jkamp, Jmjd6, Kcnj5, Kif1b, Klhdc2, Klk1b24, Kras, Lair1, Lat, Lbh, Lpar6, Magoh, Mat2a, Mbp, Mbtd1, Mcm2, Mdp1, Mia2, Morf4l2, Mrps6, Mtmr10, Myo6, N4bp2l2, Naip5, Ndufa7, Ndufa9, Ndufab1, Nfkbia, Nin, Nr2f2, Nsmce1, Ostc, Pabpn1, Parp1, Pcdhb9, Pcyox1, Per1, Pex2, Phf8, Phka2, Plac8, Plk4, Pole4, Ppcs, Ppm1g, Ppp6r3, Prdx1, Psmb7, Ptges3, Ptp4a1, Ptpn2, Ptpro, Rab14, Rbsn, Rgs19, Rnaseh2c, Rpl22, Rpn1, Rundc3b, Sbsn, Sdf2l1, Sdhb, Sdr16c5, Sftpc, Slc16a5, Slc38a2, Slc5a8, Smim11, Smpdl3a, Smpdl3b, Smtn, Spcs2, Spsb1, Sptbn2, Srsf10, Srsf2, Srsf6, Ssbp1, Sstr4, Stambpl1, Stip1, Suclg1, Sytl3, Tbcd, Tex101, Tgoln1, Thap6 (PMID 21829687)
- Tln2, Tmem219, Trbv13-2, Trim65, Tspan32, Uba2, Ubash3b, Ubc, Ubp1, Uhmk1, Usf1, Uspl1, Vapa, Vasp, Vps36, Wasf2, Yif1a, Zcchc8, Zfp560 (PMID 21829687)
- Angptl1, Arvcf, Asb14, B4galnt1, Baat, Barhl1, Bco2, C77545, C9, Card14, Cd79a, Cenpo, Cfhr1, Clec2g, Clgn, Col22a1, Crkl, Crxos, Cyp27b1, Cyp2c68, Dio1, Dmbt1, Dnajb6, Dnpep, Dntt, Dpp4, Dsc1, Dsc2, Egln3, Elf5, Epx, Erv3, Fabp4, Fanca, Fbxl3, Fgf18, Fgfr4, Fmnl3, Frmd4b, Galr1, H2-Ea, Hdc, Hes6, Hnf1b, Hnf4g, Hoxc6, Hsd3b3, Ibsp, Ifi44l, Ifit1, Ifnar2, Igkv1-135, Igsf6, Il6ra, Itgal, Kalrn, Kif17, Kl, Klra16, Klra7, Krtap5-4, Lama3, Lce1a1, Ldb3, Loxl3, Lrrk1, Maea, Masp1, Mb, Mlf1, Mos, Mrc2, Msgn1, Msh5, Msx2, Mybl1, Mybph, Myh6, Myoz3, Ncam2, Nemf, Npffr2, Nsa2, Omt2b, Pbx4, Pdgfd, Pdlim1, Pfdn5, Phactr2, Pidd1, Pip, Pmel, Psmb9, Psors1c2, Ptpn21, Ptpn6, Qtrt2, Rab2b, Rad51b, Rag1, Rara, Reg1, Retnlb, Rhbdd2, Rock1, Rpl39l, Rps18, Rrad, Sct, Slamf1, Slc10a1, Slc35a5, Slco1b2, Smarcd2, Smc1b, Sostdc1, Spesp1, Spry2, Sult1c2, Sval2, Sycn, Tat, Thsd1, Tlr5, Tm4sf20, Tm4sf5, Tpcn2, Tpsb2, Traf1, Tspan1, Ttc39d, Uba7, Ugt2a1, Vmn2r122, Wipi1, Wnt9a, Zfp185, Zim1 (PMID 22609695)
- Ace2, Adam19, Adamts15, Adcyap1, Aldh1a7, Bmp4, Brca1, Bub1, Ca8, Cckar, Cd93, Cemip2, Col15a1, Ctps1, Eif2ak4, F2r, Foxp2, Frmd3, Gata3, Gbx2, Glra2, Gng12, H2-Q1, Heyl, Htr1d, Jpt2, Kank1, Klhl1, Klk1b27, Lgr5, Lhfpl3, Lrig1, Lypd3, Mettl4, Mvd, Mx2, Nkx2-2, Npnt, Nsdhl, Or13g1, Or14j5, Or14j6, Or2y13, Or4c15b, Or4d2, Or4k1, Or4k2, Or4k37, Or4k42, Or5ac21, Or5g23, Or5h26, Or5p50, Or5p61, Or6c205, Or6c206, Or7e165, Or8c10, Pbx3, Pcdh18, Pla2g2d, Pld5, Prkcq, Prl2c2, Prl2c5, Prl7c1, Prom1, Ptchd3, Sema6a, Sfrp2, Slc17a6, Slc18a2, Slc27a5, Slc39a8, Slc40a1, Slc5a11, Slc6a11, Sox4, Sp7, Tnc, Top2a, Trim67, Usp6nl, V1rd19, Vmn1r55, Vmn2r104, Zdhhc9 (PMID 22613225)
- Ankrd34a, Ccn2, Ccnd1, Ccne1, Cers4, Creb3l3, Cyp11a1, Eras, Fga, Fgb, Fgg, Fmo5, Glul, Gmnn, Hmgcs2, Hsph1, Id3, Igfbp1, Ing1, Inhbb, Ldha, Ldlr, Leap2, Marcksl1, Mknk2, Mrps12, Nanog, Nod1, Nr2f6, Olig1, Plin5, Prdm14, Rcor2, Rnf145, Sgk1, Slc39a10, Smtnl2, Tbl1xr1, Tenm3, Tmem254, Tmem40, Tns1, Znrd2 (PMID 25270620)
- Acin1, Acyp2, Adk, Antxr2, Arpp21, Camk2n2, Ccdc80, Ccr7, Cd47, Cdc6, Cenpv, Cntnap2, Cpsf3, Dnase2a, Gatm, H2ac1, Hoxb9, Ier3, Ifi35, Il18bp, Itga6, Itpkc, Kdr, Kif11, Ldb1, Lhfpl4, Nudcd3, Or11i1, Oxct2a, Pdpk1, Plxna1, Rab11fip2, Rab34, Rnf38, Thoc5, Uxs1, Zap70, Zfp930 (PMID 20542052)
- Gramd1b, Mir100, Mir194-1, Mir205, Mir206, Mir216a, Mir221, Mir3107, Mir363, Mir451a, Mir486, Mir488, Mir7b, Mirlet7c-1, Mov10, Srcin1 (PMID 36183778)
- Atf4, Creb1, Gria2, Gria3, Gria4, Grik1, Grik5, Grin1, Grin2d, Grm1, Grm6, Neurod1, Nfkb2, Rela, Slc17a7 (PMID 24260418)
- Fmo2, Gpx1, Gstk1, Hspa1a, Idh1, Nox4, Prdx4, Serpinb1b, Sod1 (PMID 29746905)
- Acaca, Cacna1b, Cacna2d1, Nf1, Pik3cd (PMID 33932463)
- Ckm, Myh4, Myod1, Myog (PMID 37797690)
- Cd14, S100a10 (PMID 36539177)
- Cyp17a1, Star (PMID 22806249)
- Hsd17b10, Hsd3b1 (PMID 36088639)
- Pa2g4, Srsf5 (PMID 21335049)
- Ddx3y (PMID 24140753)
- Il6 (PMID 23598043)
- Map2 (PMID 22013134)
- Mir671 (PMID 27604105)
- Sfn (PMID 20680508)
- Snap25 (PMID 21126476)
- Srr (PMID 25242007)
- Sv2c (PMID 29505838)
- Tnfrsf11b (PMID 30312686)

Lead acetate results in increased expression of protein:
- Aldoa, Atp6v1e1, Ckb, Dpysl2, Eno1, Gapdh, Gnao1, Ivd, Ndufs1, Nefh, Nefl, Pdia3, Uqcrc1 (PMID 20797405)
- Gfap, Il1b, Il6, Rela (PMID 36539177)
- App, Bace1, Sp1 (PMID 23867794)
- Cat, Slc30a5, Slc31a1 (PMID 30623991)
- Gsk3b, Myd88, Tlr4 (PMID 37385299)
- Casp3, Casp9 (PMID 27604105)
- Dao, Slc7a10 (PMID 25242007)
- Got1, Gpt (PMID 22033380)
- Ppargc1a, Sirt3 (PMID 27236077)
- Ptgs2, Sod1 (PMID 24530660)
- Abcc1 (PMID 24598511)
- Aif1 (PMID 38281554)
- Cdk5 (PMID 24954411)
- Hdac2 (PMID 37797690)
- Rest (PMID 29505838)
- Tnf (PMID 15302094)

Lead acetate affects the expression of mRNA:
- Adgre4, Cebpb, Cklf, Crispld2, Csf1r, Cxcr4, Cybb, Ddx39a, Dok2, Hsp90aa1, Hsp90b1, Hspa1b, Hsph1, Ifi202b, Ifi44l, Mef2a, Nrip1, Spcs1, St13, Tbc1d16, Tsc22d3 (PMID 21829687)
- Gria1, Grik3, Ngf, Relb, Sox3 (PMID 24260418)
- Bsg, Ldha (PMID 30615929)
- Cyp2a5, Mt1 (PMID 26229098)
- H2-Ab1 (PMID 20542052)
- Herpud1 (PMID 25270620)
- Myl3 (PMID 22609695)

Lead acetate results in decreased expression of protein:
- Ckm, Myh4, Myod1, Myog (PMID 37797690)
- Ache, Nos1, Nos3 (PMID 23501611)
- Aldoc, Cnp, Vdac1 (PMID 20797405)
- Cyp11a1, Cyp17a1, Hsd17b1 (PMID 22806249)
- Grin1, Grin2b, Srr (PMID 25242007)
- Igf1, Igf2 (PMID 24200854)
- Bdnf (PMID 37385299)
- Cat (PMID 35527006)
- Cox4i1 (PMID 29660402)
- Ddx3y (PMID 24140753)
- Ide (PMID 28427492)
- Il10 (PMID 22609695)
- Snap25 (PMID 21126476)
- Star (PMID 12647776)
- Sv2c (PMID 29505838)
- Syp (PMID 27771255)

Lead acetate affects the expression of protein:
- Actb, Atp6v1a, Hspa8, Hspd1, Nefm (PMID 20797405)
- Il18, Il6, Tgfb1 (PMID 21322097)

Lead acetate results in increased activity of protein:
- Casp3, Casp8, Kcnn4, Smpd1 (PMID 22033380)
- Bmp2 (PMID 17805416)
- Casp9 (PMID 27236077)
- Nfe2l2 (PMID 30114225)

Lead acetate results in decreased activity of protein:
- Alad (PMID 23292317)
- Cat (PMID 22033380)
- Cga (PMID 11213355)
- Cyp11a1 (PMID 12647776)
- Sod1 (PMID 37385299)

Lead acetate results in decreased phosphorylation of protein:
- Akt1, Pik3ca (PMID 37385299)
- Camk2a, Creb1 (PMID 23855546)

Lead acetate results in increased phosphorylation of protein:
- Mapk1, Mapk3 (PMID 23855546)
- Akt1 (PMID 24530660)
- Atm (PMID 29660402)

Lead acetate results in increased secretion of protein:
- Ccl2, Il6, Tnf (PMID 24530660)
- Il1b (PMID 36539177)

Lead acetate results in increased expression of protein modified form:
- App (PMID 22279679)
- Casp3 (PMID 21640820)

Lead acetate affects the localization of protein:
- Prdx2 (PMID 22033380)
- Rela (PMID 24530660)

Lead acetate affects the expression of mRNA alternative form:
- Bdnf (PMID 24260418)

Lead acetate results in decreased expression of mRNA alternative form:
- Bdnf (PMID 24260418)

Lead acetate results in increased expression of mRNA alternative form:
- Slc11a2 (PMID 30312686)

Interactions in context:
- ABCC1 protein affects the export of lead acetate (PMID 24598511)
- BMP2 promotes the reaction [lead acetate results in increased expression of ACAN mRNA] (PMID 17805416)
- lead acetate promotes the reaction [BMP2 results in increased expression of ACAN mRNA] (PMID 17805416)
- puerarin inhibits the reaction [lead acetate results in decreased expression of ACHE protein] (PMID 23501611)
- [lead acetate results in increased abundance of Lead] which results in decreased methylation of ACTN4 intron (PMID 33445541)
- [lead acetate results in increased abundance of Lead] which results in increased expression of AKAP1 mRNA (PMID 33445541)
- 3,4-di-O-caffeoylquinic acid inhibits the reaction [lead acetate results in decreased phosphorylation of AKT1 protein] (PMID 37385299)
- Curcumin inhibits the reaction [lead acetate results in decreased activity of ALAD protein] (PMID 23292317)
- [[lead acetate results in increased abundance of Lead] co-treated with [sodium arsenite results in increased abundance of Arsenic]] results in decreased expression of ALDOC mRNA (PMID 38157908)
- [lead acetate results in increased abundance of Lead] promotes the reaction [[sodium arsenite results in increased abundance of Arsenic] which results in decreased expression of ALDOC mRNA] (PMID 38157908)
- [lead acetate results in increased abundance of Lead] which results in increased expression of ANK2 mRNA (PMID 33445541)
- [lead acetate results in increased abundance of Lead] which results in decreased methylation of ANO2 exon (PMID 33445541)
- [lead acetate results in increased abundance of Lead] which results in decreased methylation of ANO2 intron (PMID 33445541)
- [lead acetate results in increased abundance of Lead] which results in decreased methylation of ANO2 promoter (PMID 33445541)
- [lead acetate results in increased abundance of Lead] which results in decreased methylation of ANP32A exon (PMID 33445541)
- [lead acetate results in increased abundance of Lead] which results in decreased methylation of ANP32A intron (PMID 33445541)
- [APOE alternative form co-treated with lead acetate] results in increased abundance of lead acetate (PMID 28173832)
- [lead acetate results in increased abundance of Lead] which results in increased expression of APP mRNA (PMID 31730887, 32058320)
- [lead acetate results in increased abundance of Lead] which results in increased expression of APP protein (PMID 31730887)
- [lead acetate results in increased abundance of Lead] which results in increased expression of ATG5 mRNA (PMID 33445541)
- [[cupric chloride results in increased abundance of Copper] co-treated with [lead acetate results in increased abundance of Lead]] results in decreased expression of ATP7A protein (PMID 40010429)
- [lead acetate results in increased abundance of Lead] which results in decreased expression of ATP7A protein (PMID 40010429)
- [[cupric chloride results in increased abundance of Copper] co-treated with [lead acetate results in increased abundance of Lead]] results in decreased expression of ATP7B protein (PMID 40010429)
- [lead acetate results in increased abundance of Lead] which results in decreased expression of ATP7B protein (PMID 40010429)
- [lead acetate results in increased abundance of Lead] which results in increased expression of BACE1 mRNA (PMID 31730887)
- [lead acetate results in increased abundance of Lead] which results in increased expression of BACE1 protein (PMID 31730887, 32058320)
- Acetylcysteine inhibits the reaction [[cupric chloride results in increased abundance of Copper] promotes the reaction [[lead acetate results in increased abundance of Lead] which results in increased expression of BAX protein]] (PMID 40010429)
- [cupric chloride results in increased abundance of Copper] promotes the reaction [[lead acetate results in increased abundance of Lead] which results in increased expression of BAX protein] (PMID 40010429)
- [lead acetate results in increased abundance of Lead] which results in increased expression of BAX protein (PMID 40010429)
- mitoquinone inhibits the reaction [[cupric chloride results in increased abundance of Copper] promotes the reaction [[lead acetate results in increased abundance of Lead] which results in increased expression of BAX protein]] (PMID 40010429)
- [lead acetate results in increased abundance of Lead] which results in decreased methylation of BCAS3 intron (PMID 33445541)
- [[cupric chloride results in increased abundance of Copper] co-treated with [lead acetate results in increased abundance of Lead]] results in increased expression of BCL2 protein (PMID 40010429)
- [lead acetate results in increased abundance of Lead] which results in increased expression of BCL2 protein (PMID 40010429)
- mitoquinone inhibits the reaction [[[cupric chloride results in increased abundance of Copper] co-treated with [lead acetate results in increased abundance of Lead]] results in increased expression of BCL2 protein] (PMID 40010429)
- 3,4-di-O-caffeoylquinic acid inhibits the reaction [lead acetate results in decreased expression of BDNF protein] (PMID 37385299)
- [lead acetate results in increased abundance of Lead] which results in decreased expression of BDNF protein (PMID 32058320)
- BMP2 promotes the reaction [lead acetate results in increased expression of COL2A1 mRNA] (PMID 17805416)
- BMP2 promotes the reaction [lead acetate results in increased expression of SOX9 mRNA] (PMID 17805416)
- lead acetate inhibits the reaction [BMP2 protein results in increased phosphorylation of SMAD1 protein] (PMID 17805416)
- lead acetate inhibits the reaction [BMP2 protein results in increased phosphorylation of SMAD5 protein] (PMID 17805416)
- lead acetate inhibits the reaction [BMP2 protein results in increased phosphorylation of SMAD9 protein] (PMID 17805416)
- lead acetate promotes the reaction [BMP2 results in increased expression of SOX9 mRNA] (PMID 17805416)
- lead acetate results in decreased expression of and affects the localization of BSG protein (PMID 30615929)
- [lead acetate results in increased abundance of Lead] which results in decreased expression of BSG protein (PMID 34508822)
- [Zinc Acetate results in increased abundance of Zinc] inhibits the reaction [[lead acetate results in increased abundance of Lead] which results in decreased expression of BSG protein] (PMID 34508822)
- Quercetin inhibits the reaction [lead acetate results in decreased phosphorylation of CAMK2A protein] (PMID 23855546)
- [lead acetate results in increased abundance of Lead] which results in increased methylation of CAMKK2 intron (PMID 33445541)
- 1,2-bis(2-aminophenoxy)ethane-N,N,N',N'-tetraacetic acid inhibits the reaction [[lead acetate results in increased abundance of Lead] which results in increased cleavage of CASP1 protein] (PMID 36308466)
- [lead acetate results in increased abundance of Lead] which results in increased expression of and results in increased cleavage of CASP1 protein (PMID 36308466)
- N-(1,2,3,5,6,7-hexahydro-S-indacen-4-ylcarbamoyl)-4-(2-hydroxy-2-propanyl)-2-furansulfonamide inhibits the reaction [[lead acetate results in increased abundance of Lead] which results in increased expression of and results in increased cleavage of CASP1 protein] (PMID 36308466)
- Acetylcysteine inhibits the reaction [[cupric chloride results in increased abundance of Copper] promotes the reaction [[lead acetate results in increased abundance of Lead] which results in increased expression of and results in increased cleavage of CASP3 protein]] (PMID 40010429)
- Clotrimazole inhibits the reaction [lead acetate results in increased activity of CASP3 protein] (PMID 22033380)
- [cupric chloride results in increased abundance of Copper] promotes the reaction [[lead acetate results in increased abundance of Lead] which results in increased expression of and results in increased cleavage of CASP3 protein] (PMID 40010429)
- [lead acetate results in increased abundance of Lead] which results in increased cleavage of CASP3 protein (PMID 37397918)
- [lead acetate results in increased abundance of Lead] which results in increased expression of and results in increased cleavage of CASP3 protein (PMID 40010429)
- MIR671 mRNA inhibits the reaction [lead acetate results in increased expression of CASP3 protein] (PMID 27604105)
- mitoquinone inhibits the reaction [[cupric chloride results in increased abundance of Copper] promotes the reaction [[lead acetate results in increased abundance of Lead] which results in increased expression of and results in increased cleavage of CASP3 protein]] (PMID 40010429)
- PPARGC1A protein inhibits the reaction [lead acetate results in increased activity of CASP3 protein] (PMID 27236077)
- [S-allylcysteine co-treated with Clotrimazole] inhibits the reaction [lead acetate results in increased activity of CASP3 protein] (PMID 22033380)
- S-allylcysteine inhibits the reaction [lead acetate results in increased activity of CASP3 protein] (PMID 22033380)
- 1,3-dimethylthiourea inhibits the reaction [lead acetate results in increased activity of CASP8 protein] (PMID 22033380)
- Clotrimazole inhibits the reaction [lead acetate results in increased activity of CASP8 protein] (PMID 22033380)
- Imipramine inhibits the reaction [lead acetate results in increased activity of CASP8 protein] (PMID 22033380)
- [S-allylcysteine co-treated with Clotrimazole] inhibits the reaction [lead acetate results in increased activity of CASP8 protein] (PMID 22033380)
- S-allylcysteine inhibits the reaction [lead acetate results in increased activity of CASP8 protein] (PMID 22033380)
- [lead acetate results in increased abundance of Lead] which results in increased cleavage of CASP9 protein (PMID 37397918)
- [lead acetate results in increased abundance of Lead] which results in increased expression of CASP9 mRNA (PMID 37397918)
- MIR671 mRNA inhibits the reaction [lead acetate results in increased expression of CASP9 protein] (PMID 27604105)
- PPARGC1A protein inhibits the reaction [lead acetate results in increased activity of CASP9 protein] (PMID 27236077)
- Clotrimazole inhibits the reaction [lead acetate results in decreased activity of CAT protein] (PMID 22033380)
- Fatty Acids, Omega-3 inhibits the reaction [lead acetate results in decreased expression of CAT protein] (PMID 35527006)
- [lead acetate results in increased abundance of Lead] promotes the reaction [[Microplastics results in increased abundance of [Polyvinyl Chloride co-treated with Polyethylene]] which results in decreased expression of CAT protein] (PMID 38180308)
- [lead acetate results in increased abundance of Lead] which results in decreased expression of CAT mRNA (PMID 37397918)
- [lead acetate results in increased abundance of Lead] which results in decreased expression of CAT protein (PMID 38180308)
- [[Microplastics results in increased abundance of [Polyvinyl Chloride co-treated with Polyethylene]] co-treated with [lead acetate results in increased abundance of Lead]] results in decreased expression of CAT protein (PMID 38180308)
- [Microplastics results in increased abundance of [Polyvinyl Chloride co-treated with Polyethylene]] promotes the reaction [[lead acetate results in increased abundance of Lead] which results in decreased expression of CAT protein] (PMID 38180308)
- [S-allylcysteine co-treated with Clotrimazole] inhibits the reaction [lead acetate results in decreased activity of CAT protein] (PMID 22033380)
- S-allylcysteine inhibits the reaction [lead acetate results in decreased activity of CAT protein] (PMID 22033380)
- [2-(4-morpholinyl)-8-phenyl-4H-1-benzopyran-4-one co-treated with U 0126] inhibits the reaction [lead acetate results in increased secretion of CCL2 protein] (PMID 24530660)
- 2-(4-morpholinyl)-8-phenyl-4H-1-benzopyran-4-one inhibits the reaction [lead acetate results in increased secretion of CCL2 protein] (PMID 24530660)
- Celecoxib inhibits the reaction [lead acetate results in increased secretion of CCL2 protein] (PMID 24530660)
- Minocycline inhibits the reaction [lead acetate results in increased secretion of CCL2 protein] (PMID 24530660)
- U 0126 inhibits the reaction [lead acetate results in increased secretion of CCL2 protein] (PMID 24530660)
- [lead acetate results in increased abundance of Lead] which results in increased methylation of CCL28 intron (PMID 33445541)
- pyrrolidine dithiocarbamic acid inhibits the reaction [lead acetate results in decreased expression of CD14 mRNA] (PMID 36539177)
- [Lipopolysaccharides co-treated with lead acetate co-treated with CSF2 protein] results in increased expression of CD40 protein (PMID 17512567)
- [Lipopolysaccharides co-treated with lead acetate co-treated with CSF2 protein] results in increased expression of CD80 protein (PMID 17512567)
- [Lipopolysaccharides co-treated with lead acetate co-treated with CSF2 protein] results in increased expression of CD86 protein (PMID 17512567)
- lead acetate affects the reaction [MAPT protein affects the abundance of CDK5R1 protein modified form] (PMID 29203278)
- lead acetate results in decreased expression of and results in increased cleavage of CDK5R1 protein (PMID 24954411)
- lead acetate inhibits the reaction [CGA protein results in increased abundance of Progesterone] (PMID 11213355, 12647776)
- HDAC2 protein promotes the reaction [lead acetate results in decreased expression of CKM mRNA] (PMID 37797690)
- HDAC2 protein promotes the reaction [lead acetate results in decreased expression of CKM protein] (PMID 37797690)
- [lead acetate results in increased abundance of Lead] which results in decreased expression of CLDN5 protein (PMID 31730887)
- 3,4-di-O-caffeoylquinic acid inhibits the reaction [lead acetate results in decreased phosphorylation of CREB1 protein] (PMID 37385299)
- [lead acetate results in increased abundance of Lead] which results in decreased expression of and results in decreased phosphorylation of CREB1 protein (PMID 32058320)
- Quercetin inhibits the reaction [lead acetate results in decreased phosphorylation of CREB1 protein] (PMID 23855546)
- [lead acetate results in increased abundance of Lead] which results in decreased expression of CRX mRNA (PMID 28050121)
- [lead acetate results in increased abundance of Lead] which results in increased methylation of CRYBG1 intron (PMID 33445541)
- [Lipopolysaccharides co-treated with lead acetate co-treated with CSF2 protein] results in increased expression of H2 protein (PMID 17512567)
- [Lipopolysaccharides co-treated with lead acetate co-treated with CSF2 protein] results in increased expression of ICAM1 protein (PMID 17512567)
- [Lipopolysaccharides co-treated with lead acetate co-treated with CSF2 protein] results in increased expression of IL10 protein (PMID 17512567)
- [Lipopolysaccharides co-treated with lead acetate co-treated with CSF2 protein] results in increased expression of IL6 protein (PMID 17512567)
- [Lipopolysaccharides co-treated with lead acetate co-treated with CSF2 protein] results in increased expression of TNF protein (PMID 17512567)
- [[lead acetate results in increased abundance of Lead] co-treated with [sodium arsenite results in increased abundance of Arsenic]] results in increased expression of CTH mRNA (PMID 38157908)
- [[lead acetate results in increased abundance of Lead] co-treated with [sodium arsenite results in increased abundance of Arsenic]] results in increased expression of CTH protein (PMID 38157908)
- [lead acetate results in increased abundance of Lead] which results in decreased expression of and results in decreased localization of CTNNB1 protein (PMID 37436718)
